AP1G2
Organism: Homo sapiens
Identifier: O75843
Protein name: AP-1 complex subunit gamma-like 2

Regulation collected from pathway and interaction resources:
1. NEDD4 (E3 ubiquitin-protein ligase NEDD4) activates AP1G2 [SIGNOR; PMID 18772139]
2. E2F4 (Transcription factor E2F4) regulates transcription of AP1G2 [HTRIdb; PMID 17531812]
3. Binding partners, no direction known: AP1B1 [HINT, HuRI; PMID 33961781]; AP1S1 [HPRD, SPIKE; PMID 9733768, 16713569]; AP1S2 [HINT, HPRD, SPIKE; PMID 26496610, 33961781, 9733768, 16713569]; RABEP1 [HINT, HPRD, Lit-BM-17, SPIKE; PMID 12505986, 14665628, 16713569]; SYNRG [HINT, HPRD, SPIKE; PMID 10814529, 33961781, 10477754, 16713569]; XRN1 [HPRD, SPIKE; PMID 15231747, 16713569]

Intercellular roles and location: intracellular, transmembrane